MNXR102795: PI4PLC 16 0 20 4

Reaction: 1D-myo-inositol 1,4-bisphosphate + Dag hs 16 0 20 4 = Pail4p hs 16 0 20 4 + H2O
Not balanced or not checked.
Compounds:
- 1D-myo-inositol 1,4-bisphosphate (MNXM1103941; chebi:58282), C6H10O12P2, charge -4, SMILES O=P([O-])([O-])O[C@H]1[C@H](O)[C@@H](O)[C@H](OP(=O)([O-])[O-])[C@@H](O)[C@H]1O
- Dag hs 16 0 20 4 (MNXM146134; biggM:dag_hs_16_0_20_4)
- Pail4p hs 16 0 20 4 (MNXM147569; biggM:pail4p_hs_16_0_20_4)
- H2O (WATER; mnx:WATER), H2O, charge 0, SMILES [H]O[H]

The same reaction in each source database:
- BiGG PI4PLC_16_0_20_4 (PI4PLC 16 0 20 4): H+ + 1D-myo-Inositol 1,4-bisphosphate + Dag hs 16 0 20 4[c] = H2O H2O + Pail4p hs 16 0 20 4[c]
